Candidate Homo sapiens genes, from OCR of the figure and alias matching: DROSHA, DGCR8, RAN, AGO4, AGO1, AGO2, AGO3
Candidate Mus musculus genes, from OCR of the figure and alias matching: Drosha, Dgcr8, Ran, Ago4, Ago1, Ago2, Ago3

Caption: Genome organization and biogenesis of microRNAs (miRNAs). miRNA genes are interspersed in the genome with various possible locations as depicted on top. The figure summarizes the steps of the canonical miRNA biogenetic pathway, including the production of a primary transcript (pri-miRNA) by RNA polymerase II or III (Pol II or III), nuclear and cytoplasmic processing, loading into the miRISC complex, and the degradation of mature miRNAs. The function of miRNAs is exerted in the cytosol at the level of the miRISC, where miRNAs induce target gene repression by various mechanisms, including inhibition of protein synthesis and mRNA destabilization.
Paper: The role of non-coding RNAs in the regulation of stem cells and progenitors in the normal mammary gland and in breast tumors. Chiara Tordonato, et al. Front Genet. 2015;6:72. PMC4343025, F1
Pathway figure: Genome organization and biogenesis of microRNAs (miRNAs)
